Organism: Escherichia coli K-12
EC: 1.7.1.13
Copies in the complex: 2

## Function
Involved in oxidoreductase activity, acting on other nitrogenous compounds as donors, with NAD or NADP as acceptor. Catalyzes the NADPH-dependent reduction of 7-cyano-7- deazaguanine (preQ0) to 7-aminomethyl-7-deazaguanine (preQ1).

## Reactions catalysed
7-Cyano-7-carbaguanine + 3 Hydrogen Ion + 2 NADPH => 2 NADP + 7-Aminomethyl-7-carbaguanine
7-Cyano-7-carbaguanine + 3 Hydrogen Ion + 2 NADPH => Queuine + 2 NADP

Enzyme or complex: 7-cyano-7-deazaguanine reductase (NADPH-dependent 7-cyano-7-deazaguanine reductase, queF, UniProt Q46920)